A lipid-related gene of Rattus norvegicus (LIPID MAPS Proteome Database).

Summary: mediates sodium-dependent transport of bile acids; plays a role in bile acid circulation and reabsorption; facilitates cholesterol catabolism [RGD, Feb 2006]
Function: Plays a critical role in the sodium-dependent reabsorption of bile acids from the lumen of the small intestine. Plays a key role in cholesterol metabolism (By similarity)
Similarity: Belongs to the bile acid:sodium symporter (BASS) (TC 2.A.28) family
Subcellular Location: Membrane; Multi-pass membrane protein.
Subunit: Monomer and homodimer
KEGG pathways: Bile secretion
Reactome pathways: Bile acid and bile salt metabolism; Metabolism; Metabolism of lipids and lipoproteins; Recycling of bile acids and salts
GO function: bile acid:sodium symporter activity (IDA)
GO process: bile acid and bile salt transport (IDA); bile acid metabolic process (TAS); sodium ion transport (TAS)
GO component: apical plasma membrane (IDA); integral component of membrane (IEA); microvillus (IEA); nucleus (IDA); proteasome complex (IDA)
Domains: Bile acid:sodium symporter; Bile acid:sodium symporter/arsenical resistance protein Acr3

Together, these records describe Slc10a2, solute carrier family 10 (sodium/bile acid cotransporter), member 2 (Rattus norvegicus).